Transport in an organism that the file does not name
Subsystem of Published model S_coilicolor_fixed, a genome-scale metabolic model of an organism that the file does not name. It holds 154 reactions.
The model file names no subsystems; reactions are grouped by the subsystem or pathway that their identifiers have in BiGG, VMH, KEGG or MetaCyc, so a group may be only a fragment of its pathway.

1. cytochrome bd oxidase
   4 H [cytosol] + MKH2 [cytosol] + 0.5 O2 [cytosol] <=> 4 H [extracellular] + MK [cytosol] + H2O [cytosol]

2. cytochrome bc1-aa3 supercomplex
   2 H [cytosol] + MKH2 [cytosol] + 0.5 O2 [cytosol] <=> 2 H [extracellular] + MK [cytosol] + H2O [cytosol]

3. acetaldehyde transport via facilitated diffusion
   ACAL [extracellular] <=> ACAL [cytosol]

4. acetate transport via proton symport
   AC [extracellular] + H [extracellular] <=> AC [cytosol] + H [cytosol]

5. actinorhodin efflux via diffusion
   ACT [cytosol] <=> ACT [extracellular]

6. adenine transport via proton symport
   AD [extracellular] + H [extracellular] <=> AD [cytosol] + H [cytosol]

7. adenosine transport via proton symport
   ADN [extracellular] + H [extracellular] <=> ADN [cytosol] + H [cytosol]

8. 2-oxoglutarate transport via proton symport
   AKG [extracellular] + H [extracellular] <=> AKG [cytosol] + H [cytosol]

9. L-alanine transport via ABC system
   ALA [extracellular] + ATP [cytosol] + H2O [cytosol] <=> ADP [cytosol] + ALA [cytosol] + PI [cytosol]

10. anthranilate transport via facilitated diffusion
   AN [cytosol] <=> AN [extracellular]

11. L-arginine transport via ABC system
   L-Arginine [extracellular] + ATP [cytosol] + H2O [cytosol] <=> ADP [cytosol] + L-Arginine [cytosol] + PI [cytosol]

12. arginine/ornithine antiporter
   L-Arginine [extracellular] + ORN [cytosol] <=> L-Arginine [cytosol] + ORN [extracellular]

13. ornithine transport via ABC system
   ATP [cytosol] + ORN [extracellular] + H2O [cytosol] <=> ADP [cytosol] + ORN [cytosol] + PI [cytosol]

14. L-asparagine transport via ABC system/putative L-asparagine permease
   L-Asparagine [extracellular] + ATP [cytosol] + H2O [cytosol] <=> ADP [cytosol] + L-Asparagine [cytosol] + PI [cytosol]

15. L-aspartate transport via ABC system
   ASP [extracellular] + ATP [cytosol] + H2O [cytosol] <=> ADP [cytosol] + ASP [cytosol] + PI [cytosol]

16. L-aspartate transport in via proton symport
   ASP [extracellular] + H [extracellular] <=> ASP [cytosol] + H [cytosol]

17. L-aspartate transport via proton symport (2 H)
   ASP [extracellular] + 2 H [extracellular] <=> ASP [cytosol] + 2 H [cytosol]

18. L-asparate transport via proton symport (3 H)
   ASP [extracellular] + 3 H [extracellular] <=> ASP [cytosol] + 3 H [cytosol]

19. CDA efflux via diffusion
   CDA [cytosol] <=> CDA [extracellular]

20. cellobiose transport via ABC system/putative cellobiose transport permease
   ATP [cytosol] + CELB [extracellular] + H2O [cytosol] <=> ADP [cytosol] + CELB [cytosol] + PI [cytosol]

21. choline transport via ABC system
   ATP [cytosol] + Choline [extracellular] + H2O [cytosol] <=> ADP [cytosol] + Choline [cytosol] + PI [cytosol]

22. choline transport via proton symport
   Choline [extracellular] + H [extracellular] <=> Choline [cytosol] + H [cytosol]

23. citrate transport via protone symport
   Citrate [extracellular] + 3 H [extracellular] <=> Citrate [cytosol] + 3 H [cytosol]

24. citrate transport via succinate antiport
   Citrate [extracellular] + SUCC [cytosol] <=> Citrate [cytosol] + SUCC [extracellular]

25. succinate/fumarate antiporter
   Fumarate [extracellular] + SUCC [cytosol] <=> Fumarate [cytosol] + SUCC [extracellular]

26. fumarate transport via proton symport (2 H)
   Fumarate [extracellular] + 2 H [extracellular] <=> Fumarate [cytosol] + 2 H [cytosol]

27. fumarate transport via proton symport (3 H)
   Fumarate [extracellular] + 3 H [extracellular] <=> Fumarate [cytosol] + 3 H [cytosol]

28. succinate transport via proton symport (2 H)
   2 H [extracellular] + SUCC [extracellular] <=> 2 H [cytosol] + SUCC [cytosol]

29. succintate transport via proton symport (3 H)
   3 H [extracellular] + SUCC [extracellular] <=> 3 H [cytosol] + SUCC [cytosol]

30. succinate efflux via proton symport
   H [cytosol] + SUCC [cytosol] <=> H [extracellular] + SUCC [extracellular]

31. tartrate/succinate antiporter
   SUCC [cytosol] + Tartrate [extracellular] <=> SUCC [extracellular] + Tartrate [cytosol]

32. citrulline transport via facilitated diffusion
   CITR [cytosol] <=> CITR [extracellular]

33. CO2 transport via diffusion
   CO2 [extracellular] <=> CO2 [cytosol]

34. L-cysteine transport via ABC system
   ATP [cytosol] + L-Cysteine [extracellular] + H2O [cytosol] <=> ADP [cytosol] + L-Cysteine [cytosol] + PI [cytosol]

35. cytidine transport via proton symport
   CYTD [extracellular] + H [extracellular] <=> CYTD [cytosol] + H [cytosol]

36. cytosine transport via proton symport/putative cytosine permease
   CYTS [extracellular] + H [extracellular] <=> CYTS [cytosol] + H [cytosol]

37. deoxyadenosine transport via proton symport
   DA [extracellular] + H [extracellular] <=> DA [cytosol] + H [cytosol]

38. D-alanine transport via proton symport
   DALA [extracellular] + H [extracellular] <=> DALA [cytosol] + H [cytosol]

39. 2,6-diaminopimelic acid transport via ABC system
   ATP [cytosol] + DAPIM [extracellular] + H2O [cytosol] <=> ADP [cytosol] + DAPIM [cytosol] + PI [cytosol]

40. D-arabinose transport via ABC system
   ATP [cytosol] + DARABINOSE [extracellular] + H2O [cytosol] <=> ADP [cytosol] + DARABINOSE [cytosol] + PI [cytosol]

41. D-arabitol transport via ABC system
   ATP [cytosol] + DARABITOL [extracellular] + H2O [cytosol] <=> ADP [cytosol] + DARABITOL [cytosol] + PI [cytosol]

42. deoxycytidine transport via proton symport
   DC [extracellular] + H [extracellular] <=> DC [cytosol] + H [cytosol]

43. deoxyguanosine transport via proton symport
   DG [extracellular] + H [extracellular] <=> DG [cytosol] + H [cytosol]

44. deoxyinosine transport via proton symport
   DIN [extracellular] + H [extracellular] <=> DIN [cytosol] + H [cytosol]

45. D-lyxose transport via ABC system
   ATP [cytosol] + DLYXOSE [extracellular] + H2O [cytosol] <=> ADP [cytosol] + DLYXOSE [cytosol] + PI [cytosol]

46. D-serine transport via proton symport
   DSER [extracellular] + H [extracellular] <=> DSER [cytosol] + H [cytosol]

47. thymidine transport via proton symport
   DT [extracellular] + H [extracellular] <=> DT [cytosol] + H [cytosol]

48. deoxyuridine transport via proton symport
   DU [extracellular] + H [extracellular] <=> DU [cytosol] + H [cytosol]

49. ethanol transport via proton symport
   ETH [extracellular] + H [extracellular] <=> ETH [cytosol] + H [cytosol]

50. formyl-anthranilate transport via facilitated diffusion
   FAN [extracellular] <=> FAN [cytosol]

51. iron transport via ABC system
   ATP [cytosol] + FE [extracellular] + H2O [cytosol] <=> ADP [cytosol] + FE [cytosol] + PI [cytosol]

52. formate transport via diffusion
   FOR [extracellular] <=> FOR [cytosol]

53. fructose transport via PEP:PTS/putative fructose-specific permease
   D-Fructose [extracellular] + PEP [cytosol] <=> F6P [cytosol] + PYR [cytosol]

54. fructose transport via PEP:PTS
   D-Fructose [extracellular] + PEP [cytosol] <=> F1P [cytosol] + PYR [cytosol]

55. D-glucosamine transport via PEP:PTS
   GLAM [extracellular] + PEP [cytosol] <=> GA6P [cytosol] + PYR [cytosol]

56. glucose transport via PEP:PTS
   beta-D-Glucose [extracellular] + PEP [cytosol] <=> GLC6P [cytosol] + PYR [cytosol]

57. D-mannose transport via PEP:PTS
   MAN [extracellular] + PEP [cytosol] <=> MAN6P [cytosol] + PYR [cytosol]

58. D-mannitol transport via PEP:PTS
   MANNITOL [extracellular] + PEP [cytosol] <=> MANNITOL1P [cytosol] + PYR [cytosol]

59. Maltose transport via PEP:PTS
   MLT [extracellular] + PEP [cytosol] <=> MLT6P [cytosol] + PYR [cytosol]

60. pyruvate transport via proton symport
   H [extracellular] + PYR [extracellular] <=> H [cytosol] + PYR [cytosol]

61. salicin transport via PEP:PTS
   PEP [cytosol] + SALICIN [extracellular] <=> PYR [cytosol] + SAL6P [cytosol]

62. D-sorbitol transport via PEP:PTS
   PEP [cytosol] + SOT [extracellular] <=> PYR [cytosol] + SOT [cytosol]

63. trehalose transport via PEP:PTS
   PEP [cytosol] + TRE [extracellular] <=> PYR [cytosol] + TRE6P [cytosol]

64. N-actetyl glocoseamine transport via PEP:PTS
   PEP [cytosol] + UDPNAG [extracellular] <=> NADGLUCOSA6P [cytosol] + PYR [cytosol]

65. 4-aminobutyrate transport via proton symport
   GABA [extracellular] + H [extracellular] <=> GABA [cytosol] + H [cytosol]

66. glycerol-3-phosphate/phosphate antiporter
   ATP [cytosol] + GL3P [extracellular] + H2O [cytosol] <=> ADP [cytosol] + GL3P [cytosol] + PI [cytosol]

67. glycerol-3-phosphate/phosphate antiporter
   GL3P [extracellular] + PI [cytosol] <=> GL3P [cytosol] + PI [extracellular]

68. galactose transport via ABC system
   ATP [cytosol] + GLAC [extracellular] + H2O [cytosol] <=> ADP [cytosol] + GLAC [cytosol] + PI [cytosol]

69. D-galactose transport in via proton symport
   GLAC [extracellular] + H [extracellular] <=> GLAC [cytosol] + H [cytosol]

70. D-glucose uptake via proton symport
   beta-D-Glucose [extracellular] + H [extracellular] <=> beta-D-Glucose [cytosol] + H [cytosol]

71. glycerol transport via channel/putative glycerol uptake facilitator protein
   GL [extracellular] <=> GL [cytosol]

72. L-glutamine transport via ABC system
   ATP [cytosol] + L-Glutamine [extracellular] + H2O [cytosol] <=> ADP [cytosol] + L-Glutamine [cytosol] + PI [cytosol]

73. D-gluconate transport via proton symport/putative gluconate permease
   GLUC [extracellular] + H [extracellular] <=> GLUC [cytosol] + H [cytosol]

74. glycolate transport via diffusion
   GLYCOLATE [extracellular] <=> GLYCOLATE [cytosol]

75. glycolate transport via proton transport
   GLYCOLATE [extracellular] + H [extracellular] <=> GLYCOLATE [cytosol] + H [cytosol]

76. glycine transport via proton symport
   ATP [cytosol] + Glycine [extracellular] + H2O [cytosol] <=> ADP [cytosol] + Glycine [cytosol] + PI [cytosol]

77. glycine transport via proton symport
   Glycine [extracellular] + H [extracellular] <=> Glycine [cytosol] + H [cytosol]

78. guanine transport via facilitated diffusion
   GN [extracellular] <=> GN [cytosol]

79. guanosine transport via proton symport
   GSN [extracellular] + H [extracellular] <=> GSN [cytosol] + H [cytosol]

80. proton transport
   H [cytosol] <=> H [extracellular]

81. L-histidine transport via ABC system
   ATP [cytosol] + L-Histidine [extracellular] + H2O [cytosol] <=> ADP [cytosol] + L-Histidine [cytosol] + PI [cytosol]

82. L-histidine transport via proton symport
   L-Histidine [extracellular] + H [extracellular] <=> L-Histidine [cytosol] + H [cytosol]

83. 2-(Hydroxymethyl)phenol transport via diffusion
   Toxopyrimidine [extracellular] <=> Toxopyrimidine [cytosol]

84. 2-(hydroxymethyl)phenol transport in/out via proton symport
   HXMP [extracellular] + H [extracellular] <=> HXMP [cytosol] + H [cytosol]

85. hypoxanthine transport via facilitated diffusion
   HYXN [extracellular] <=> HYXN [cytosol]

86. L-isoleucine transport via ABC system
   ATP [cytosol] + L-Isoleucine [extracellular] + H2O [cytosol] <=> ADP [cytosol] + L-Isoleucine [cytosol] + PI [cytosol]

87. L-isoleucine transport via proton symport
   H [extracellular] + L-Isoleucine [extracellular] <=> H [cytosol] + L-Isoleucine [cytosol]

88. Iindole transport via proton transport
   H [extracellular] + indol [extracellular] <=> H [cytosol] + indol [cytosol]

89. inosine transport via proton symport
   H [extracellular] + INS [extracellular] <=> H [cytosol] + INS [cytosol]

90. 2-dehydro-3-deoxy-D-gluconate transport via proton symport
   H [extracellular] + KDG [extracellular] <=> H [cytosol] + KDG [cytosol]

91. potasium transport via proton transport
   H [extracellular] + K [extracellular] <=> H [cytosol] + K [cytosol]

92. D-lactate transport via proton symport
   H [extracellular] + LAC [extracellular] <=> H [cytosol] + LAC [cytosol]

93. lactose transport via ABC system
   ATP [cytosol] + LACT [extracellular] + H2O [cytosol] <=> ADP [cytosol] + LACT [cytosol] + PI [cytosol]

94. L-arabinose transport via ABC system
   ATP [cytosol] + LARABINOSE [extracellular] + H2O [cytosol] <=> ADP [cytosol] + LARABINOSE [cytosol] + PI [cytosol]

95. L-arabinose transport via proton symport
   H [extracellular] + LARABINOSE [extracellular] <=> H [cytosol] + LARABINOSE [cytosol]

96. L-leucine transport via ABC system
   ATP [cytosol] + L-Leucine [extracellular] + H2O [cytosol] <=> ADP [cytosol] + L-Leucine [cytosol] + PI [cytosol]

97. L-leucine transport via proton symport
   H [extracellular] + L-Leucine [extracellular] <=> H [cytosol] + L-Leucine [cytosol]

98. L-lactate transport via proton symport/putative L-lactate permease
   H [extracellular] + LLAC [extracellular] <=> H [cytosol] + LLAC [cytosol]

99. L-lyxose transport via ABC system
   ATP [cytosol] + LLYXOSE [extracellular] + H2O [cytosol] <=> ADP [cytosol] + LLYXOSE [cytosol] + PI [cytosol]

100. L-lysine transport via ABC system
   ATP [cytosol] + L-Lysine [extracellular] + H2O [cytosol] <=> ADP [cytosol] + L-Lysine [cytosol] + PI [cytosol]

101. lysine/cadaverine antiporter
   CADA [cytosol] + H [extracellular] + L-Lysine [extracellular] <=> CADA [extracellular] + H [cytosol] + L-Lysine [cytosol]

102. L-lysine reversible transport via proton symport
   H [extracellular] + L-Lysine [extracellular] <=> H [cytosol] + L-Lysine [cytosol]

103. H(+)-transporting two-sector ATPase
   ATP [cytosol] + H [cytosol] + H2O [cytosol] <=> ADP [cytosol] + 4 H [extracellular] + PI [cytosol]

104. malate transport via proton symport (2 H)
   2 H [extracellular] + L-Malate [extracellular] <=> 2 H [cytosol] + L-Malate [cytosol]

105. malate transport via proton symport (3 H)
   3 H [extracellular] + L-Malate [extracellular] <=> 3 H [cytosol] + L-Malate [cytosol]

106. melibiose transport via proton symport
   H [extracellular] + MELI [extracellular] <=> H [cytosol] + MELI [cytosol]

107. L-methionine transport via ABC system
   ATP [cytosol] + L-Methionine [extracellular] + H2O [cytosol] <=> ADP [cytosol] + L-Methionine [cytosol] + PI [cytosol]

108. maltose transport via ABC system/putative maltose-binding protein
   ATP [cytosol] + MLT [extracellular] + H2O [cytosol] <=> ADP [cytosol] + MLT [cytosol] + PI [cytosol]

109. nicotinic acid transport via facilitated diffusion
   NAC [extracellular] <=> NAC [cytosol]

110. ammonia transport via diffusion
   NH3 [extracellular] <=> NH3 [cytosol]

111. nitrite transport via proton transport
   H [extracellular] + NO2 [extracellular] <=> H [cytosol] + NO2 [cytosol]

112. nitrate transport via diffusion
   NO3 [extracellular] <=> NO3 [cytosol]

113. oxygen transport via diffusion
   O2 [extracellular] <=> O2 [cytosol]

114. phenylacetic acid transport via facilitated diffusion
   PAC [cytosol] <=> PAC [extracellular]

115. L-phenylalanine transport via proton symport
   H [extracellular] + L-Phenylalanine [extracellular] <=> H [cytosol] + L-Phenylalanine [cytosol]

116. phosphate transport via ABC system/phosphate-binding protein precursor
   ATP [cytosol] + PI [extracellular] + H2O [cytosol] <=> ADP [cytosol] + 2 PI [cytosol]

117. phosphate reversible transport via symport/ phosphate transport protein
   H [extracellular] + PI [extracellular] <=> H [cytosol] + PI [cytosol]

118. L-proline transport via ABC system
   ATP [cytosol] + L-Proline [extracellular] + H2O [cytosol] <=> ADP [cytosol] + PI [cytosol] + L-Proline [cytosol]

119. L-proline transport via proton symport
   H [extracellular] + L-Proline [extracellular] <=> H [cytosol] + L-Proline [cytosol]

120. L-proline transport via sodium symport
   Na [extracellular] + L-Proline [extracellular] <=> Na [cytosol] + L-Proline [cytosol]

121. D-glycerate transport via sodium symport
   DGLYCERATE [extracellular] + Na [extracellular] <=> DGLYCERATE [cytosol] + Na [cytosol]

122. Glutamate transport via sodium symport
   L-Glutamate [extracellular] + Na [extracellular] <=> L-Glutamate [cytosol] + Na [cytosol]

123. glutamate uptake system ATP-binding protein
   ATP [cytosol] + L-Glutamate [extracellular] + H2O [cytosol] <=> ADP [cytosol] + L-Glutamate [cytosol] + PI [cytosol]

124. L-glutamate efflux via proton symport
   L-Glutamate [cytosol] + H [cytosol] <=> L-Glutamate [extracellular] + H [extracellular]

125. sodium proton antiporter (H:NA is 1:1)/putative sodium:solute symporter
   H [extracellular] + Na [cytosol] <=> H [cytosol] + Na [extracellular]

126. sodium proton antiporter (H:NA is 2)/putative sodium:solute symporter
   2 H [extracellular] + Na [cytosol] <=> 2 H [cytosol] + Na [extracellular]

127. sodium proton antiporter (H:NA is 1.5)/putative sodium:solute symporter
   3 H [extracellular] + 2 Na [cytosol] <=> 3 H [cytosol] + Na [extracellular]

128. L-serine transport via sodium symport
   Na [extracellular] + L-Serine [extracellular] <=> Na [cytosol] + L-Serine [cytosol]

129. L-threonine transport via sodium symport
   Na [extracellular] + L-Threonine [extracellular] <=> Na [cytosol] + L-Threonine [cytosol]

130. L-threonine transport via ABC system
   ATP [cytosol] + L-Threonine [extracellular] + H2O [cytosol] <=> ADP [cytosol] + PI [cytosol] + L-Threonine [cytosol]

131. L-threonine transport via proton symport
   H [extracellular] + L-Threonine [extracellular] <=> H [cytosol] + L-Threonine [cytosol]

132. L-serine transport via proton symport
   H [extracellular] + L-Serine [extracellular] <=> H [cytosol] + L-Serine [cytosol]

133. propanoate transport via proton symport
   H [extracellular] + PROPANOATE [extracellular] <=> H [cytosol] + PROPANOATE [cytosol]

134. RED efflux via diffusion
   PYRAPCP [cytosol] <=> PYRAPCP [extracellular]

135. D-ribose transport via ABC system
   ATP [cytosol] + RIB [extracellular] + H2O [cytosol] <=> ADP [cytosol] + PI [cytosol] + RIB [cytosol]

136. potasium transport via proton transport
   H [extracellular] + RMN [extracellular] <=> H [cytosol] + RMN [cytosol]

137. sulfate transport via ABC system
   ATP [cytosol] + SLF [extracellular] + H2O [cytosol] <=> ADP [cytosol] + PI [cytosol] + SLF [cytosol]

138. SPERMIDINE transport via ABC system
   ATP [cytosol] + Spermidine [extracellular] + H2O [cytosol] <=> ADP [cytosol] + PI [cytosol] + Spermidine [cytosol]

139. sucrose transport via ABC system
   ATP [cytosol] + Sucrose [extracellular] + H2O [cytosol] <=> ADP [cytosol] + PI [cytosol] + Sucrose [cytosol]

140. glyceraldehyde transport via facilitated diffusion
   T3 [extracellular] <=> T3 [cytosol]

141. THYMINE transport via ABC system
   ATP [cytosol] + Thymine [extracellular] + H2O [cytosol] <=> ADP [cytosol] + PI [cytosol] + Thymine [cytosol]

142. L-tryptophan transport via proton symport
   H [extracellular] + L-Tryptophan [extracellular] <=> H [cytosol] + L-Tryptophan [cytosol]

143. L-tyrosine transport via proton symport
   H [extracellular] + L-Tyrosine [extracellular] <=> H [cytosol] + L-Tyrosine [cytosol]

144. uracil transport via proton symport
   H [extracellular] + URA [extracellular] <=> H [cytosol] + URA [cytosol]

145. urea transport via facilitate diffusion
   Urea [extracellular] <=> Urea [cytosol]

146. undecylprodigiosin transport
   UP [cytosol] <=> UP [extracellular]

147. uridine transport via proton symport
   H [extracellular] + URI [extracellular] <=> H [cytosol] + URI [cytosol]

148. L-valine transport via ABC system
   ATP [cytosol] + L-Valine [extracellular] + H2O [cytosol] <=> ADP [cytosol] + PI [cytosol] + L-Valine [cytosol]

149. L-valine transport via proton symport
   H [extracellular] + L-Valine [extracellular] <=> H [cytosol] + L-Valine [cytosol]

150. water transport
   H2O [cytosol] <=> H2O [extracellular]

151. xanthine transport via facilitated diffusion
   XAN [extracellular] <=> XAN [cytosol]

152. D-xylose transport via ABC system
   ATP [cytosol] + H2O [cytosol] + XYL [extracellular] <=> ADP [cytosol] + PI [cytosol] + XYL [cytosol]

153. D-xylose transport via proton symport
   H [extracellular] + XYL [extracellular] <=> H [cytosol] + XYL [cytosol]

154. xylitol transport via ABC system
   ATP [cytosol] + H2O [cytosol] + Xylitol [extracellular] <=> ADP [cytosol] + PI [cytosol] + Xylitol [cytosol]